# Elongation of very long chain fatty acids protein 3 (gene ELOVL3, UniProt Q9HB03, HMDBP11727, locus 10q24.32); also called 3-keto acyl-CoA synthase ELOVL3, Cold-inducible glycoprotein of 30 kDa, ELOVL fatty acid elongase 3, Very-long-chain 3-oxoacyl-CoA synthase 3, ELOVL FA elongase 3

Organism: Homo sapiens
EC: 2.3.1.199
Specific function: Condensing enzyme that elongates saturated and monounsaturated very long chain fatty acids (VLCFAs). Highest activity toward C18 acyl-CoAs, especially C18:0 acyl-CoAs.

## Reactions
A very-long-chain acyl-CoA+Malonyl-CoA = Coenzyme A+a very-long-chain 3-oxoacyl-CoA+CO(2) (experimental data)
Malonyl-CoA+Acyl-CoA = 3-Oxoacyl-CoA+Coenzyme A+Carbon dioxide (experimental data; R09419)

## Associated metabolites
Malonyl-CoA; Coenzyme A; Carbon dioxide

## Pathways
Fatty acid elongation (map00062)

## Gene Ontology
Biological process: fatty acid elongation, polyunsaturated fatty acid; very long-chain fatty acid biosynthetic process; fatty acid elongation, saturated fatty acid; fatty acid elongation, monounsaturated fatty acid; triglyceride biosynthetic process; long-chain fatty-acyl-CoA biosynthetic process
Cellular component: integral to membrane; endoplasmic reticulum membrane
Molecular function: transferase activity